KCNB1: pathway-derived functional interactions
Reactome functional interaction network. Organism: Homo sapiens.

- KCNB1 is acted on by [activation] PRKACA, PRKACB, PRKACG.
- KCNB1 is acted on by [expression control] EP300, REST.
- KCNB1 is functionally linked, without direction, to [same complex] KCNAB1, KCNAB2, KCNAB3.